Proposed falcarindiol biosynthetic pathway and candidate enzyme classes for each step
Pathogen-responsive gene cluster for highly modified fatty acids in tomato. Ju Eun Jeon, et al. Cell. ;180(1):176-187.e19. PMC6956849, F3

Dotted arrows represent proposed reactions and the solid arrow represents a transformation characterized previously in plants.
